Reaction: 5-phospho-alpha-D-ribose 1-diphosphate + trans,octa-cis-decaprenyl phosphate + H(+) = diphosphate + trans,octa-cis-decaprenylphospho-beta-D-ribofuranose 5-phosphate
Mass and charge balanced.

The same reaction in each source database:
- BiGG: Diphosphate + Decaprenylphosphoryl-beta-D-5-phosphoribose = 5-Phospho-alpha-D-ribose 1-diphosphate + (E,E,E,E,E,E,E,Z,Z) decaprenyl phosphate
- MetaCyc: 5-phospho-alpha-D-ribose 1-diphosphate + trans,octacis-decaprenyl phosphate + H+ => trans,octacis-decaprenylphospho-beta-D-ribofuranose 5-phosphate + diphosphate
- Rhea: trans,octa-cis-decaprenyl phosphate + 5-phospho-alpha-D-ribose 1-diphosphate + H(+) = trans,octa-cis-decaprenylphospho-beta-D-ribofuranose 5-phosphate + diphosphate
- ModelSEED: PRPP + Decaprenol phosphate = PPi + decaprenylphosphoryl-beta-D-5-phosphoribose

Names: Phosphoribose transferase (undecaprenyl phosphate); RXN-11078.c; trans,octacis-decaprenylphospho-beta-D-ribofuranose 5-phosphate:diphosphate phospho-alpha-D-ribosyltransferase; RXN-11078.p; decaprenyl-phosphate phosphoribosyltransferase
EC numbers: 2.4.2.-; 2.4.2.45 (decaprenyl-phosphate phosphoribosyltransferase)
Source identifiers: BiGG DCPT, MetaCyc RXN-11078, Rhea 34067, ModelSEED rxn21378, ModelSEED rxn21379
MetaNetX MNXR198564
